Acitretin
Homo sapiens, Comparative Toxicogenomics Database, MeSH D017255

Acitretin results in increased activity of protein:
- CASP8, CASP9, PARP1 (PMID 18624760)
- CASP3 (PMID 16196285)

Acitretin results in decreased expression of mRNA:
- CCND1, MAPK1, MAPK3, STAT3 (PMID 16610086)

Acitretin results in decreased expression of protein:
- CCND1, STAT3 (PMID 16610086)
- BCL2 (PMID 16109552)

Acitretin results in increased expression of:
- FADD, FAS, FASLG (PMID 18624760)

Acitretin results in increased expression of protein:
- BAX (PMID 16109552)

Acitretin results in decreased activity of protein:
- CYP1A1 (PMID 33814510)

Acitretin binds to protein:
- RXRA (PMID 31566444)

Acitretin results in decreased expression of protein modified form:
- STAT3 (PMID 16610086)

Interactions in context:
- Acitretin promotes the reaction [THRB protein binds to NCOA2 protein] (PMID 31566444)

Effects on cell and tissue processes:
- Acitretin results in increased apoptotic process, in Skin, Cell Line, Tumor (PMID 16109552, 18624760)
- Acitretin results in increased apoptotic process, in Epidermis, Cell Line, Tumor (PMID 16610086)
- Acitretin results in decreased cell cycle, in Epidermis, Cell Line, Tumor (PMID 16610086)
- Acitretin results in decreased cell population proliferation, in Epidermis, Cell Line, Tumor (PMID 16610086)
- Acitretin results in decreased cell population proliferation, in Skin, Cell Line, Tumor (PMID 18624760)
- Acitretin results in decreased L-cystine transport, in Induced Pluripotent Stem Cells, Cells, Cultured (PMID 28746836)
- [Acitretin results in decreased L-cystine transport] which results in decreased import of Cystine, in Induced Pluripotent Stem Cells, Cells, Cultured (PMID 28746836)
- [[Acitretin results in decreased L-cystine transport] which results in decreased import of Cystine] which results in increased abundance of Cystine, in Induced Pluripotent Stem Cells, Extracellular Fluid (PMID 28746836)
- Ro 41-5253 inhibits the reaction [Acitretin results in decreased L-cystine transport], in Induced Pluripotent Stem Cells, Cells, Cultured (PMID 28746836)
- Ro 41-5253 inhibits the reaction [[Acitretin results in decreased L-cystine transport] which results in decreased import of Cystine], in Induced Pluripotent Stem Cells, Cells, Cultured (PMID 28746836)
- Ro 41-5253 inhibits the reaction [[[Acitretin results in decreased L-cystine transport] which results in decreased import of Cystine] which results in increased abundance of Cystine], in Induced Pluripotent Stem Cells, Extracellular Fluid (PMID 28746836)
- Acitretin results in decreased ornithine catabolic process, in Induced Pluripotent Stem Cells, Cells, Cultured (PMID 28746836)
